MNXR203931: reaction in the MetaNetX namespace

Reaction: 3-decaprenyl-4-hydroxybenzoate (MNXM1555830) + H(+) (MNXM1) + O2 (MNXM735438) + NADPH (MNXM738702) = NADP(+) (MNXM5) + 3,4-dihydroxy-5-(all-trans-decaprenyl)benzoate (MNXM737269) + H2O (WATER)
Mass and charge balanced.
Compounds:
- 3-decaprenyl-4-hydroxybenzoate (MNXM1555830; hmdb:HMDB0304119), C57H85O3, charge -1, SMILES CC(C)=CCCC(C)=CCCC(C)=CCCC(C)=CCCC(C)=CCCC(C)=CCCC(C)=CCCC(C)=CCCC(C)=CCCC(C)=CCC1=CC(C(=O)[O-])=CC=C1O
- H(+) (MNXM1; mnx:PROTON), H, charge 1, SMILES [H+]
- O2 (MNXM735438; chebi:15379), O2, charge 0, SMILES O=O
- NADPH (MNXM738702; chebi:57783), C21H26N7O17P3, charge -4, SMILES NC(=O)C1=CN([C@@H]2O[C@H](COP(=O)([O-])OP(=O)([O-])OC[C@H]3O[C@@H](N4C=NC5=C4N=CN=C5N)[C@H](OP(=O)([O-])[O-])[C@@H]3O)[C@@H](O)[C@H]2O)C=CC1
- NADP(+) (MNXM5; chebi:58349), C21H25N7O17P3, charge -3, SMILES NC(=O)C1=CC=C[N+]([C@@H]2O[C@H](COP(=O)([O-])OP(=O)([O-])OC[C@H]3O[C@@H](N4C=NC5=C4N=CN=C5N)[C@H](OP(=O)([O-])[O-])[C@@H]3O)[C@@H](O)[C@H]2O)=C1
- 3,4-dihydroxy-5-(all-trans-decaprenyl)benzoate (MNXM737269; chebi:62793), C57H85O4, charge -1, SMILES CC(C)=CCC/C(C)=C/CC/C(C)=C/CC/C(C)=C/CC/C(C)=C/CC/C(C)=C/CC/C(C)=C/CC/C(C)=C/CC/C(C)=C/CC/C(C)=C/CC1=CC(C(=O)[O-])=CC(O)=C1O
- H2O (WATER; mnx:WATER), H2O, charge 0, SMILES [H]O[H]

The same reaction in each source database:
- VMH 3DPHBH2: O2 + h + Nicotinamide adenine dinucleotide phosphate - reduced + 3-Decaprenyl-4-hydroxybenzoate => Water + Nicotinamide adenine dinucleotide phosphate + 3-Decaprenyl-4,5-dihdydroxybenzoate
